Pathway figure: Association between Inflammatory Infiltrates and Isolated Monosomy 22/del(22q) in Meningiomas
Paper: Association between Inflammatory Infiltrates and Isolated Monosomy 22/del(22q) in Meningiomas. Patrícia Henriques Domingues, et al. PLoS One. 2013;8(10):e74798. PMC3788099, F7
Candidate Homo sapiens genes, from OCR of the figure and alias matching: IL1B, CD4, IL10RA, IL11RA, CD74, IGF2R, CD59, CD14, HLA-DQA1, HLA-DRB1, IL17RA, HLA-DOB, CD58, HLA-DMA, HLA-DRA, CD44, CCR1, HLA-DMB, FCGR3A, VCAM1, MYD88, TLR7, SEMA4D, CD93, FCGR1A, TREM2, CD86, TLR5, FCGR2A, CD69, PTPRC, TYROBP, MSR1, TLR2, CD40, CD53, LYN, CYBB, PRKCD, BCL2, WAS, PRKCA, GAB2, BID, APC, IRF5, IRF8, HIF1A

Caption: The scheme was built based on the results obtained through the analysis of GEP performed with the Ingenuity Pathway Analysis software and it shows increased expression of several inflammatory genes, particularly genes involved in antigen presenting cell functions, among cases with isolated monosomy 22/del(22q). Such genes include HLA and HLA-associated molecules (HLA-DMA, HLA-DMB, HLA-DRA, HLA-DRB1, HLA-DQA1, HLA-DQB and CD74), cytokines (IL16, IL1B, IL1R1, IL10RA, IL11RA and IL17RA), growth factors and growth factor receptors (CSF1, CSF1R, IGF1, IGF2R, VEGF and PDGFRB), complement proteins (C5, C3, C3AR1, C5AR1 and CD59), immunoglobulin Fc (FcIg) receptors (FCGR1A, FCGR2A, FCGR3B and FCER1G) and the CCR1 chemokine receptor, integrins (ITGAM, ITGAX, ITGA4 and ITGB2) and other adhesion molecules (VCAM1, CD44, CD53, CD58, CD81 and CD93), immune co-stimulatory molecules (CD4, CD40 and CD86), toll-like receptors (TLR2, TLR5 and TLR7) and TLR-associated molecules (CD14 and MYD88), together with phosphoinositide-3-kinases (PIK3CG and PIK3CD) and other kinases (PRKCA, PRKCD, SYK, LYN and HCK), tyrosine phosphatases (PTPRC and PTPN6), and apoptotic proteins (BCL2 and BID), together with other signaling molecules (CD69, CYBB, GAB2, HIF1A, INPP5D, IRF5, IRF8, MIF, MSR1, SEMA4D, TREM2, TYROBP and WAS).
